A drug

Properties
* Formula: C17H26N4O
* Exact mass: 302.2107
* Mol weight: 302.41

Efficacy
* Antiallergic, H1 receptor antagonist

Targets
* HRH1

Pathways of the targets
* Neuroactive ligand-receptor interaction (hsa04080)
* Inflammatory mediator regulation of TRP channels (hsa04750)

Class
* Anti-allergic agent
* DG01557  Histamine receptor antagonist
* DG01482  Histamine receptor H1 antagonist

The drug described above: Emedastine (INN)
KEGG drug D07890
Also called: Emadine (TN)

Classification
* Anatomical Therapeutic Chemical (ATC) classification > S SENSORY ORGANS > S01 OPHTHALMOLOGICALS > S01G DECONGESTANTS AND ANTIALLERGICS > S01GX Other antiallergics > S01GX06 Emedastine
* Risk category of Japanese OTC drugs > Second-class OTC drugs > Inorganic and organic chemicals > Emedastine
* Drug groups > Anti-allergic agent > DG01557  Histamine receptor antagonist > DG01482  Histamine receptor H1 antagonist > DG01144  Emedastine
* Target-based classification of drugs > G Protein-coupled receptors > Rhodopsin family > Histamine > HRH1

Comment
* Same as: C07785
* ATC code: S01GX06
* Chemical structure group: DG01144
* Product (DG01144): D02249<JP>

Cross-references
* CAS: 87233-61-2
* PubChem: 96024586
* LigandBox: D07890
* NIKKAJI: J253.163A
